Caption: Schematic description of hypothesis for C28 ecdysteroid biosynthesis and signaling pathway in Drosophila. Proposed pathway for biosynthesis of C28 ecdysteroid, catalyzed by Halloween genes
Paper: Sterol Regulation of Development and 20-Hydroxyecdysone Biosynthetic and Signaling Genes in Drosophila melanogaster. Di Wen, et al. Cells. 2023 Jul;12(13). PMC10340181, F8
Pathway figure: Schematic description of hypothesis for C28 ecdysteroid biosynthesis and signaling pathway in Drosophila
